Curated chemical-gene interactions, Comparative Toxicogenomics Database (part 16 of 27)
Organism: Mus musculus

- [the compound deficiency co-treated with Choline deficiency co-treated with Folic Acid deficiency] results in increased methylation of NDC1 gene (PMID 20938992)
- [the compound deficiency co-treated with Choline deficiency co-treated with Folic Acid deficiency] results in increased expression of NDRG4 mRNA (PMID 20938992)
- [the compound deficiency co-treated with Choline deficiency co-treated with Folic Acid deficiency] results in increased methylation of NDUFA6 gene (PMID 20938992)
- [the compound deficiency co-treated with Choline deficiency co-treated with Folic Acid deficiency] results in increased methylation of NDUFS4 gene (PMID 20938992)
- [the compound deficiency co-treated with Choline deficiency co-treated with Folic Acid deficiency] results in decreased expression of NEB mRNA (PMID 20938992)
- [the compound deficiency co-treated with Choline deficiency co-treated with Folic Acid deficiency] results in increased expression of NEBL mRNA (PMID 20938992)
- [the compound deficiency co-treated with Choline deficiency co-treated with Folic Acid deficiency] results in decreased methylation of NECTIN3 gene (PMID 20938992)
- [the compound deficiency co-treated with Choline deficiency co-treated with Folic Acid deficiency] results in increased methylation of NEDD1 gene (PMID 20938992)
- [the compound deficiency co-treated with Choline deficiency co-treated with Folic Acid deficiency] results in increased methylation of NEDD4 gene (PMID 20938992)
- [the compound deficiency co-treated with Choline deficiency co-treated with Folic Acid deficiency] results in increased expression of NEDD9 mRNA (PMID 20938992)
- [the compound deficiency co-treated with Choline deficiency co-treated with Folic Acid deficiency] results in decreased methylation of NEFL gene (PMID 20938992)
- [the compound deficiency co-treated with Choline deficiency co-treated with Folic Acid deficiency] results in increased expression of NEIL3 mRNA (PMID 20938992)
- [the compound deficiency co-treated with Choline deficiency co-treated with Folic Acid deficiency] results in decreased methylation of NEK4 gene (PMID 20938992)
- [the compound deficiency co-treated with Choline deficiency co-treated with Folic Acid deficiency] results in increased expression of NEK5 mRNA (PMID 20938992)
- [the compound deficiency co-treated with Choline deficiency co-treated with Folic Acid deficiency] results in decreased methylation of NEK8 gene (PMID 20938992)
- [the compound deficiency co-treated with Choline deficiency co-treated with Folic Acid deficiency] results in decreased methylation of NELFA gene (PMID 20938992)
- [the compound deficiency co-treated with Choline deficiency co-treated with Folic Acid deficiency] results in increased methylation of NELFB gene (PMID 20938992)
- [the compound deficiency co-treated with Choline deficiency co-treated with Folic Acid deficiency] results in decreased methylation of NES gene (PMID 20938992)
- [the compound deficiency co-treated with Choline deficiency co-treated with Folic Acid deficiency] results in increased expression of NETO1 mRNA (PMID 20938992)
- [the compound deficiency co-treated with Choline deficiency co-treated with Folic Acid deficiency] results in increased expression of NEURL1A mRNA (PMID 20938992)
- [the compound deficiency co-treated with Choline deficiency co-treated with Folic Acid deficiency] results in increased methylation of NEUROG2 gene (PMID 20938992)
- [the compound deficiency co-treated with Choline deficiency co-treated with Folic Acid deficiency] results in increased expression of NEXN mRNA (PMID 20938992)
- [the compound deficiency co-treated with Choline deficiency co-treated with Folic Acid deficiency] results in decreased methylation of NF1 gene (PMID 20938992)
- [the compound deficiency co-treated with Choline deficiency co-treated with Folic Acid deficiency] results in decreased expression of NFASC mRNA (PMID 20938992)
- [the compound deficiency co-treated with Choline deficiency co-treated with Folic Acid deficiency] results in decreased methylation of NFATC1 gene (PMID 20938992)
- [the compound deficiency co-treated with Choline deficiency co-treated with Folic Acid deficiency] results in increased methylation of NFATC2 gene (PMID 20938992)
- [the compound deficiency co-treated with Choline deficiency co-treated with Folic Acid deficiency] results in decreased methylation of NFATC2IP gene (PMID 20938992)
- [the compound deficiency co-treated with Choline deficiency co-treated with Folic Acid deficiency] results in increased methylation of NFE2L1 gene (PMID 20938992)
- [the compound deficiency co-treated with Choline deficiency] affects the localization of NFE2L2 protein (PMID 20350562)
- NFE2L2 affects the reaction [[Choline deficiency co-treated with the compound deficiency] results in increased expression of NQO1 mRNA] (PMID 20350562)
- NFE2L2 affects the susceptibility to [Choline deficiency co-treated with the compound deficiency] (PMID 20350562)
- [the compound deficiency co-treated with Choline deficiency co-treated with Folic Acid deficiency] results in decreased expression of NFIA mRNA (PMID 20938992)
- [the compound deficiency co-treated with Choline deficiency co-treated with Folic Acid deficiency] results in decreased methylation of NFIL3 gene (PMID 20938992)
- [the compound deficiency co-treated with Choline deficiency co-treated with Folic Acid deficiency] results in decreased expression of NFIX mRNA (PMID 20938992)
- Atorvastatin inhibits the reaction [[the compound deficiency co-treated with Choline deficiency] results in increased expression of NFKB1 mRNA] (PMID 37023836)
- Bezafibrate inhibits the reaction [[Choline deficiency co-treated with the compound deficiency] results in increased expression of NFKB1 mRNA] (PMID 18513333)
- [Choline deficiency co-treated with the compound deficiency] results in increased expression of NFKB1 mRNA (PMID 18513333)
- Emodin inhibits the reaction [[the compound deficiency co-treated with Choline deficiency] results in increased expression of NFKB1 mRNA] (PMID 37023836)
- [the compound deficiency co-treated with Choline deficiency] results in increased expression of NFKB1 mRNA (PMID 37023836)
- rhein inhibits the reaction [[the compound deficiency co-treated with Choline deficiency] results in increased expression of NFKB1 mRNA] (PMID 37023836)
- [the compound deficiency co-treated with Choline deficiency co-treated with Folic Acid deficiency] results in decreased methylation of NFKBIE gene (PMID 20938992)
- [the compound deficiency co-treated with Choline deficiency co-treated with Folic Acid deficiency] results in increased expression of NFKBIZ mRNA (PMID 20938992)
- [the compound deficiency co-treated with Choline deficiency co-treated with Folic Acid deficiency] results in decreased expression of NFYB mRNA (PMID 20938992)
- [the compound deficiency co-treated with Choline deficiency co-treated with Folic Acid deficiency] results in increased methylation of NFYC gene (PMID 20938992)
- [the compound deficiency co-treated with Choline deficiency co-treated with Folic Acid deficiency] results in decreased methylation of NGEF gene (PMID 20938992)
- [the compound deficiency co-treated with Choline deficiency co-treated with Folic Acid deficiency] results in increased expression of NGF mRNA (PMID 20938992)
- [the compound deficiency co-treated with Choline deficiency co-treated with Folic Acid deficiency] results in increased methylation of NGFR gene (PMID 20938992)
- [the compound deficiency co-treated with Choline deficiency co-treated with Folic Acid deficiency] results in increased methylation of NHEJ1 gene (PMID 20938992)
- [the compound deficiency co-treated with Choline deficiency co-treated with Folic Acid deficiency] results in decreased methylation of NHS gene (PMID 20938992)
- [the compound deficiency co-treated with Choline deficiency co-treated with Folic Acid deficiency] results in increased methylation of NHSL1 gene (PMID 20938992)
- [the compound deficiency co-treated with Choline deficiency co-treated with Folic Acid deficiency] results in increased expression of NIBAN1 mRNA (PMID 20938992)
- [the compound deficiency co-treated with Choline deficiency co-treated with Folic Acid deficiency] results in increased expression of NID1 mRNA (PMID 20938992)
- [the compound deficiency co-treated with Choline deficiency co-treated with Folic Acid deficiency] results in increased methylation of NID2 gene (PMID 20938992)
- [the compound deficiency co-treated with Choline deficiency co-treated with Folic Acid deficiency] results in increased methylation of NIP7 gene (PMID 20938992)
- [the compound deficiency co-treated with Choline deficiency co-treated with Folic Acid deficiency] results in increased expression of NIPA1 mRNA (PMID 20938992)
- [the compound deficiency co-treated with Choline deficiency co-treated with Folic Acid deficiency] results in decreased methylation of NIPBL gene (PMID 20938992)
- [the compound deficiency co-treated with Choline deficiency co-treated with Folic Acid deficiency] results in decreased methylation of NKAIN4 gene (PMID 20938992)
- [the compound deficiency co-treated with Choline deficiency co-treated with Folic Acid deficiency] results in increased methylation of NKX2-1 gene (PMID 20938992)
- [the compound deficiency co-treated with Choline deficiency co-treated with Folic Acid deficiency] results in decreased methylation of NKX2-9 gene (PMID 20938992)
- [the compound deficiency co-treated with Choline deficiency co-treated with Folic Acid deficiency] results in increased methylation of NKX6-1 gene (PMID 20938992)
- [the compound deficiency co-treated with Choline deficiency co-treated with Folic Acid deficiency] results in decreased methylation of NKX6-2 gene (PMID 20938992)
- [the compound co-treated with Choline co-treated with Folic Acid co-treated with Betaine co-treated with Vitamin B 12 co-treated with Zinc] results in decreased expression of NLRP12 mRNA (PMID 33549593)
- Atorvastatin inhibits the reaction [[the compound deficiency co-treated with Choline deficiency] results in increased expression of NLRP3 mRNA] (PMID 37023836)
- Emodin inhibits the reaction [[the compound deficiency co-treated with Choline deficiency] results in increased expression of NLRP3 mRNA] (PMID 37023836)
- [the compound deficiency co-treated with Choline deficiency] results in increased expression of NLRP3 mRNA (PMID 37023836, 39500482)
- [the compound deficiency co-treated with Choline deficiency] results in increased expression of NLRP3 protein (PMID 39500482)
- NLRP3 protein affects the reaction [[the compound deficiency co-treated with Choline deficiency co-treated with Dietary Fats co-treated with cyanoginosin LR] results in increased expression of NOS2 protein] (PMID 34416350)
- NLRP3 protein affects the reaction [[the compound deficiency co-treated with Choline deficiency co-treated with Dietary Fats co-treated with cyanoginosin LR] results in increased expression of PTGS2 protein] (PMID 34416350)
- NLRP3 protein affects the reaction [[the compound deficiency co-treated with Choline deficiency co-treated with Dietary Fats co-treated with cyanoginosin LR] results in increased expression of S100B protein] (PMID 34416350)
- NLRP3 protein affects the reaction [[the compound deficiency co-treated with Choline deficiency co-treated with Dietary Fats] promotes the reaction [cyanoginosin LR results in decreased expression of TJP1 protein]] (PMID 34416350)
- NLRP3 protein affects the reaction [[the compound deficiency co-treated with Choline deficiency co-treated with Dietary Fats] promotes the reaction [cyanoginosin LR results in increased expression of TNF protein]] (PMID 34416350)
- NLRP3 protein affects the reaction [[the compound deficiency co-treated with Choline deficiency] results in increased expression of TIMP1 mRNA] (PMID 39500482)
- NLRP3 protein affects the reaction [[the compound deficiency co-treated with Choline deficiency] results in increased expression of TIMP1 protein] (PMID 39500482)
- rhein inhibits the reaction [[the compound deficiency co-treated with Choline deficiency] results in increased expression of NLRP3 mRNA] (PMID 37023836)
- Ursolic Acid inhibits the reaction [[the compound deficiency co-treated with Choline deficiency] results in increased expression of NLRP3 mRNA] (PMID 39500482)
- Ursolic Acid inhibits the reaction [[the compound deficiency co-treated with Choline deficiency] results in increased expression of NLRP3 protein] (PMID 39500482)
- [the compound deficiency co-treated with Choline deficiency co-treated with Folic Acid deficiency] results in increased methylation of NLRP6 gene (PMID 20938992)
- [the compound deficiency co-treated with Choline deficiency co-treated with Folic Acid deficiency] results in increased methylation of NLRX1 gene (PMID 20938992)
- [the compound deficiency co-treated with Choline deficiency co-treated with Folic Acid deficiency] results in decreased methylation of and results in increased expression of NMB (PMID 20938992)
- [the compound deficiency co-treated with Choline deficiency co-treated with Folic Acid deficiency] results in decreased methylation of NMB gene (PMID 20938992)
- [the compound deficiency co-treated with Choline deficiency co-treated with Folic Acid deficiency] results in increased expression of NMB mRNA (PMID 20938992)
- [the compound deficiency co-treated with Choline deficiency co-treated with Folic Acid deficiency] results in decreased methylation of NME2 gene (PMID 20938992)
- [the compound deficiency co-treated with Choline deficiency co-treated with Folic Acid deficiency] results in increased expression of NME5 mRNA (PMID 20938992)
- [the compound deficiency co-treated with Choline deficiency co-treated with Folic Acid deficiency] results in increased methylation of NMNAT2 gene (PMID 20938992)
- [the compound deficiency co-treated with Choline deficiency co-treated with Folic Acid deficiency] results in decreased expression of NMT2 mRNA (PMID 20938992)
- [the compound deficiency co-treated with Choline deficiency co-treated with Folic Acid deficiency] results in increased methylation of NOB1 gene (PMID 20938992)
- [the compound deficiency co-treated with Choline deficiency co-treated with Folic Acid deficiency] results in decreased expression of NOCT mRNA (PMID 20938992)
- [the compound deficiency co-treated with Choline deficiency co-treated with Folic Acid deficiency] results in increased methylation of NODAL gene (PMID 20938992)
- [the compound deficiency co-treated with Choline deficiency co-treated with Folic Acid deficiency] results in increased methylation of NOG gene (PMID 20938992)
- [the compound deficiency co-treated with Choline deficiency co-treated with Folic Acid deficiency] results in increased expression of NOL3 mRNA (PMID 20938992)
- [the compound deficiency co-treated with Choline deficiency co-treated with Dietary Fats] affects the expression of NOS2 mRNA (PMID 31678261)
- [the compound deficiency co-treated with Choline deficiency co-treated with Dietary Fats co-treated with cyanoginosin LR] results in increased expression of NOS2 protein (PMID 34416350)
- [the compound deficiency co-treated with Choline deficiency] results in increased expression of NOS2 mRNA (PMID 25712622, 28133511)
- the compound inhibits the reaction [Acetaminophen results in increased expression of NOS2 mRNA] (PMID 19739265)
- the compound inhibits the reaction [Acetaminophen results in increased expression of NOS2 protein] (PMID 19739265)
- [mifobate co-treated with the compound deficiency co-treated with Choline deficiency co-treated with Dietary Fats] results in increased expression of NOS2 mRNA (PMID 31678261)
- Quercetin inhibits the reaction [[the compound deficiency co-treated with Choline deficiency] results in increased expression of NOS2 mRNA] (PMID 25712622)
- Rosiglitazone affects the reaction [[the compound deficiency co-treated with Choline deficiency co-treated with Dietary Fats] affects the expression of NOS2 mRNA] (PMID 31678261)
- [the compound deficiency co-treated with Choline deficiency co-treated with Folic Acid deficiency] results in increased methylation of NOVA2 gene (PMID 20938992)
- [Choline deficiency co-treated with Folic Acid deficiency co-treated with the compound deficiency] results in decreased expression of NOX4 mRNA (PMID 29127188)
- [the compound deficiency co-treated with Choline deficiency co-treated with Folic Acid deficiency] results in increased expression of NOXA1 mRNA (PMID 20938992)
- [the compound deficiency co-treated with Choline deficiency co-treated with Folic Acid deficiency] results in decreased methylation of NPAS1 gene (PMID 20938992)
- [the compound deficiency co-treated with Choline deficiency co-treated with Folic Acid deficiency] results in increased methylation of NPAS3 gene (PMID 20938992)
- [the compound deficiency co-treated with Choline deficiency co-treated with Folic Acid deficiency] results in decreased methylation of NPCD gene (PMID 20938992)
- [the compound deficiency co-treated with Choline deficiency co-treated with Folic Acid deficiency] results in increased expression of NPDC1 mRNA (PMID 20938992)
- [the compound deficiency co-treated with Choline deficiency co-treated with Folic Acid deficiency] results in increased expression of NPHP1 mRNA (PMID 20938992)
- [the compound deficiency co-treated with Choline deficiency co-treated with Folic Acid deficiency] results in increased methylation of NPHP1 gene (PMID 20938992)
- [the compound deficiency co-treated with Choline deficiency co-treated with Folic Acid deficiency] results in increased methylation of NPHP3 gene (PMID 20938992)
- [the compound deficiency co-treated with Choline deficiency co-treated with Folic Acid deficiency] results in increased expression of NPHP4 mRNA (PMID 20938992)
- [the compound deficiency co-treated with Choline deficiency co-treated with Folic Acid deficiency] results in decreased methylation of NPM3 gene (PMID 20938992)
- [the compound deficiency co-treated with Choline deficiency co-treated with aroclor 1260] results in increased expression of NPPA mRNA (PMID 28163111)
- [the compound deficiency co-treated with Choline deficiency co-treated with Folic Acid deficiency] results in decreased methylation of NPPC gene (PMID 20938992)
- [the compound deficiency co-treated with Choline deficiency co-treated with Folic Acid deficiency] results in increased methylation of NPTX2 gene (PMID 20938992)
- [the compound deficiency co-treated with Choline deficiency co-treated with Folic Acid deficiency] results in increased expression of NPY mRNA (PMID 20938992)
- 3,4,5,3',4'-pentachlorobiphenyl promotes the reaction [[the compound deficiency co-treated with Choline deficiency] results in increased expression of NQO1 mRNA] (PMID 28163111)
- [Choline deficiency co-treated with the compound deficiency] results in increased expression of NQO1 mRNA (PMID 20350562)
- [the compound deficiency co-treated with Choline deficiency] results in increased expression of NQO1 mRNA (PMID 18488193, 28163111)
- oltipraz promotes the reaction [[the compound deficiency co-treated with Choline deficiency] results in increased expression of NQO1 mRNA] (PMID 18488193)
- [the compound deficiency co-treated with Choline deficiency co-treated with Fenofibrate] results in increased expression of NR0B2 mRNA (PMID 19593819)
- [the compound deficiency co-treated with Choline deficiency] results in increased expression of NR0B2 mRNA (PMID 25712622)
- NR0B2 protein promotes the reaction [Fenofibrate inhibits the reaction [[the compound deficiency co-treated with Choline deficiency] results in increased expression of SERPINE1 mRNA]] (PMID 19593819)
- NR0B2 protein promotes the reaction [Fenofibrate inhibits the reaction [[the compound deficiency co-treated with Choline deficiency] results in increased expression of SREBF1 mRNA]] (PMID 19593819)
- NR0B2 protein promotes the reaction [Fenofibrate inhibits the reaction [[the compound deficiency co-treated with Choline deficiency] results in increased expression of TGFB1 mRNA]] (PMID 19593819)
- NR0B2 protein promotes the reaction [Fenofibrate inhibits the reaction [[the compound deficiency co-treated with Choline deficiency] results in increased expression of TIMP1 mRNA]] (PMID 19593819)
- NR0B2 protein promotes the reaction [Fenofibrate inhibits the reaction [[the compound deficiency co-treated with Choline deficiency] results in increased expression of TNF mRNA]] (PMID 19593819)
- Quercetin inhibits the reaction [[the compound deficiency co-treated with Choline deficiency] results in increased expression of NR0B2 mRNA] (PMID 25712622)
- [the compound deficiency co-treated with Choline deficiency co-treated with Folic Acid deficiency] results in increased methylation of NR1D2 gene (PMID 20938992)
- [the compound deficiency co-treated with Choline deficiency co-treated with Folic Acid deficiency] results in decreased methylation of NR1H2 gene (PMID 20938992)
- [the compound deficiency co-treated with Choline deficiency co-treated with Folic Acid deficiency] results in decreased expression of NR1I2 mRNA (PMID 20938992)
- [the compound deficiency co-treated with Choline deficiency] results in increased expression of NR1I2 mRNA (PMID 18488193)
- [the compound deficiency co-treated with Choline deficiency co-treated with Folic Acid deficiency] results in decreased expression of NR2C1 mRNA (PMID 20938992)
- [the compound deficiency co-treated with Choline deficiency co-treated with Folic Acid deficiency] results in decreased expression of NR2F2 mRNA (PMID 20938992)
- [the compound deficiency co-treated with Choline deficiency co-treated with Folic Acid deficiency] results in decreased methylation of NR2F2 gene (PMID 20938992)
- [the compound deficiency co-treated with Choline deficiency co-treated with Folic Acid deficiency] results in decreased methylation of NR3C1 gene (PMID 20938992)
- [the compound deficiency co-treated with Choline deficiency co-treated with Folic Acid deficiency] results in increased methylation of NR3C2 gene (PMID 20938992)
- [the compound deficiency co-treated with Choline deficiency co-treated with Folic Acid deficiency] results in decreased methylation of NR4A2 gene (PMID 20938992)
- [the compound deficiency co-treated with Choline deficiency co-treated with Folic Acid deficiency] results in increased methylation of and results in decreased expression of NR5A2 (PMID 20938992)
- [the compound deficiency co-treated with Choline deficiency co-treated with Folic Acid deficiency] results in increased methylation of NR5A2 gene (PMID 20938992)
- [the compound deficiency co-treated with Choline deficiency co-treated with Folic Acid deficiency] results in increased expression of NRADD mRNA (PMID 20938992)
- [the compound deficiency co-treated with Choline deficiency co-treated with Folic Acid deficiency] results in increased methylation of NRBP1 gene (PMID 20938992)
- [the compound deficiency co-treated with Choline deficiency co-treated with Folic Acid deficiency] results in increased methylation of NRBP2 gene (PMID 20938992)
- [the compound deficiency co-treated with Choline deficiency co-treated with Folic Acid deficiency] results in increased expression of NRG1 mRNA (PMID 20938992)
- [the compound deficiency co-treated with Choline deficiency co-treated with Folic Acid deficiency] results in decreased methylation of NRIP1 gene (PMID 20938992)
- [the compound deficiency co-treated with Choline deficiency co-treated with Folic Acid deficiency] results in decreased methylation of and results in increased expression of NRM (PMID 20938992)
- [the compound deficiency co-treated with Choline deficiency co-treated with Folic Acid deficiency] results in decreased methylation of NRM gene (PMID 20938992)
- [the compound deficiency co-treated with Choline deficiency co-treated with Folic Acid deficiency] results in decreased expression of NRP1 mRNA (PMID 20938992)
- [the compound deficiency co-treated with Choline deficiency co-treated with Folic Acid deficiency] results in increased expression of NRXN2 mRNA (PMID 20938992)
- [the compound deficiency co-treated with Choline deficiency co-treated with Folic Acid deficiency] results in decreased methylation of NSG1 gene (PMID 20938992)
- [the compound deficiency co-treated with Choline deficiency co-treated with Folic Acid deficiency] results in increased methylation of NSUN7 gene (PMID 20938992)
- [the compound deficiency co-treated with Choline deficiency co-treated with Folic Acid deficiency] results in increased expression of NT5DC2 mRNA (PMID 20938992)
- [Choline deficiency co-treated with Folic Acid deficiency co-treated with the compound deficiency] results in increased expression of NT5E mRNA (PMID 29127188)
- [the compound deficiency co-treated with Choline deficiency co-treated with Folic Acid deficiency] results in increased expression of NT5E mRNA (PMID 20938992)
- [the compound deficiency co-treated with Choline deficiency co-treated with Folic Acid deficiency] results in decreased expression of NTN3 mRNA (PMID 20938992)
- [the compound deficiency co-treated with Choline deficiency co-treated with Folic Acid deficiency] results in decreased methylation of NTNG1 gene (PMID 20938992)
- [the compound deficiency co-treated with Choline deficiency co-treated with Folic Acid deficiency] results in increased expression of NTRK2 mRNA (PMID 20938992)
- [the compound deficiency co-treated with Choline deficiency co-treated with Folic Acid deficiency] results in decreased methylation of NTRK3 gene (PMID 20938992)
- [the compound deficiency co-treated with Choline deficiency co-treated with Folic Acid deficiency] results in increased methylation of NUAK1 gene (PMID 20938992)
- [the compound deficiency co-treated with Choline deficiency co-treated with Folic Acid deficiency] results in increased expression of NUCB2 mRNA (PMID 20938992)
- [the compound deficiency co-treated with Choline deficiency co-treated with Folic Acid deficiency] results in increased methylation of NUCB2 gene (PMID 20938992)
- [the compound deficiency co-treated with Choline deficiency co-treated with Folic Acid deficiency] results in increased expression of NUDT18 mRNA (PMID 20938992)
- [the compound deficiency co-treated with Choline deficiency co-treated with Folic Acid deficiency] results in decreased methylation of NUDT19 gene (PMID 20938992)
- [Choline deficiency co-treated with Folic Acid deficiency co-treated with the compound deficiency] results in decreased expression of NUDT7 mRNA (PMID 29127188)
- [the compound deficiency co-treated with Choline deficiency co-treated with Folic Acid deficiency] results in increased expression of NUF2 mRNA (PMID 20938992)
- [the compound deficiency co-treated with Choline deficiency co-treated with Folic Acid deficiency] results in decreased methylation of NUP153 gene (PMID 20938992)
- [the compound deficiency co-treated with Choline deficiency co-treated with Folic Acid deficiency] results in decreased expression of NUP155 mRNA (PMID 20938992)
- [the compound deficiency co-treated with Choline deficiency co-treated with Folic Acid deficiency] results in increased expression of NUPR1 mRNA (PMID 20938992)
- [the compound deficiency co-treated with Choline deficiency co-treated with Folic Acid deficiency] results in increased expression of NUSAP1 mRNA (PMID 20938992)
- [the compound deficiency co-treated with Choline deficiency co-treated with Folic Acid deficiency] results in increased expression of NUTF2 mRNA (PMID 20938992)
- [the compound deficiency co-treated with Choline deficiency co-treated with Folic Acid deficiency] results in increased methylation of NXN gene (PMID 20938992)
- [the compound deficiency co-treated with Choline deficiency co-treated with Folic Acid deficiency] results in decreased methylation of NXPH1 gene (PMID 20938992)
- [the compound deficiency co-treated with Choline deficiency co-treated with Folic Acid deficiency] results in decreased methylation of OAZ1 gene (PMID 20938992)
- [the compound deficiency co-treated with Choline deficiency co-treated with Folic Acid deficiency] results in decreased methylation of OBSL1 gene (PMID 20938992)
- [the compound deficiency co-treated with Choline deficiency co-treated with Folic Acid deficiency] results in decreased methylation of and results in increased expression of OCLN (PMID 20938992)
- [the compound deficiency co-treated with Choline deficiency co-treated with Folic Acid deficiency] results in increased methylation of OCLN gene (PMID 20938992)
- [the compound deficiency co-treated with Choline deficiency co-treated with Folic Acid deficiency] results in increased expression of OCRL mRNA (PMID 20938992)
- [the compound deficiency co-treated with Choline deficiency co-treated with Folic Acid deficiency] results in increased expression of ODC1 mRNA (PMID 20938992)
- [the compound deficiency co-treated with Choline deficiency co-treated with Folic Acid deficiency] results in decreased expression of OGA mRNA (PMID 20938992)
- [the compound deficiency co-treated with Choline deficiency co-treated with Folic Acid deficiency] results in increased methylation of OGDH gene (PMID 20938992)

Compound: Methionine (MeSH D008715)
